Pathway figure: Ferroptosis and Its Role in Type 2 Diabetes Mellitus
Paper: Mechanism of Ferroptosis and Its Role in Type 2 Diabetes Mellitus. Wenxin Sha, et al. J Diabetes Res. 2021;2021:9999612. PMC8257355, F1
Text mining of the figure suggests these Mus musculus genes: Fes, oh, mt-Ta

Caption: The pathway of Fe-S cluster deficiency in T2DM. Fe-S cluster deficiency affects the modification and function of tRNA, resulting in mistranslated proinsulin. This mistranslation can lead to ER stress and impaired insulin synthesis and secretion. Also, iron accumulation and more ROS production due to Fe-S cluster deficiency in mitochondria promote lipid peroxidation, further inducing ferroptosis in β-cells. Additionally, ROS directly impairs insulin synthesis and secretion.
